EC 6.3.2.17: tetrahydrofolate synthase (BRENDA) (part 2 of 7)
Reaction: ATP + tetrahydropteroyl-[gamma-Glu]n + L-glutamate = ADP + phosphate + tetrahydropteroyl-[gamma-Glu]n+1

Moran, R.G.; Colman, P.D. Measurement of folylpolyglutamate synthetase in mammalian tissues (1984), Anal. Biochem., 140, 326-342.
Organisms: Cricetulus griseus, Mus musculus, Rattus norvegicus
Source tissue: B-16 cell [Mus musculus]; kidney [Mus musculus]; L-1210 cell [Mus musculus]; Lewis lung carcinoma cell [Mus musculus]; liver [Mus musculus, Rattus norvegicus]; enzyme activity is at the limit of detection in intestine and lung and below detection in brain, heart, and skeletal muscle [Mus musculus]; ovary [Cricetulus griseus]; P-388 cell [Mus musculus]; spleen [Mus musculus]
Application: analysis (assay procedure for the measurement of FPGS in up to 50 or 100 samples of partially purified enzyme at a time) [Mus musculus]

Pristupa, Z.B.; Vickers, P.J.; Sephton, G.B.; Scrimgeour, K.G. Folylpolyglutamate synthetase from beef liver: assay, stabilization, and characterization (1984), Can. J. Biochem. Cell Biol., 62, 495-506.
Organisms: Bos taurus
Substrates and products: ATP + 5,6,7,8-tetrahydropteroyl-Glu + L-glutamate -> ADP + phosphate + 5,6,7,8-tetrahydropteroyl-gamma-Glu2; ATP + 5,6,7,8-tetrahydropteroyl-Glun + Glu -> ADP + phosphate + 5,6,7,8-tetrahydropteroyl-gamma-Glun+1; ATP + 5-formyl-5,6,7,8-tetrahydropteroyl-gamma-Glun + Glu -> ADP + phosphate + 5-formyl-5,6,7,8-tetrahydropteroyl-gamma-Glu2; ATP + aminopterin + Glu -> ADP + phosphate + aminopteryl-Glu (most active substrate); ATP + methotrexate + Glu -> ADP + phosphate + methotrexyl-Glu; ATP + pteroyl-Glu + Glu -> ADP + phosphate + pteroylmonoglutamyl-Glu
Metals and ions: K+ (maximal activity at 10-20 mM)
Activators (+): 2-mercaptoethanol (maximal activity at 30-50 mM)
KM: 0.009 mM for 5,6,7,8-tetrahydropteroyl-Glu; 0.01 mM for ATP (5-formyl-5,6,7,8-tetrahydropteroyl-Glu); 0.025 mM for aminopterin (ATP); 0.09 mM for methotrexate; 0.1 mM for methotrexate (aminopterin); 0.82 mM for L-Glu
Source tissue: liver
pH optimum: 8.4 (glutamylation of methotrexate)
Storage: -20°C, stable for 3 weeks; 0°C, in phosphate-mercaptoethanol, pH 7.5, 75% of activity is retained after 10 days, 55% after 3 weeks
Purification: partial

McGuire, J.J.; Hsieh, P.; Bertino, J.R.; Coward, J.K. Studies on the substrate specificity of mammalian folylpolyglutamate synthetase (1982), Chem. Biol. Pteridines, Proc. Int. Symp. Pteridines Folic Acid Deriv. Chem. Biol. Clin. Aspects, , 615-619.
Organisms: Rattus norvegicus
Substrates and products: ATP + 10-formyl-5,6,7,8-tetrahydropteroyl-Glu + Glu -> ADP + phosphate + 10-formyl-5,6,7,8-tetrahydropteroyl-Glu2; ATP + 5,10-methylene-5,6,7,8-tetrahydropteroyl-gamma-Glun + Glu -> ADP + phosphate + 5,10-methylene-5,6,7,8-tetrahydropteroyl-gamma-Glun+1; ATP + 5-formyl-5,6,7,8-tetrahydropteroyl-gamma-Glun + Glu -> ADP + phosphate + 5-formyl-5,6,7,8-tetrahydropteroyl-gamma-Glu2; ATP + 5-methyl-5,6,7,8-tetrahydropteroyl-gamma-Glun + Glu -> ADP + phosphate + 5-methyl-5,6,7,8-tetrahydropteroyl-gamma-Glun+1; ATP + 7,8-dihydropteroyl-Glun + Glu -> ADP + phosphate + 7,8-dihydropteroyl-Glun+1; ATP + 7-hydroxymethotrexate + Glu -> ADP + phosphate + 7-hydroxymethotrexyl-Glu; ATP + dichloromethotrexate + Glu -> ADP + phosphate + dichloromethotrexyl-Glu; ATP + pteroyl-Glu + Glu -> ADP + phosphate + pteroylmonoglutamyl-Glu (n: 1, i.e. pteroylmonoglutamate, folic acid)
Source tissue: liver

Bognar, A.L.; Cichowicz, D.J.; Shane, B. Purification and characterization of folylpolyglutamate synthetase from Lactobacillus casei and hog liver (1982), Chem. Biol. Pteridines, Proc. Int. Symp. Pteridines Folic Acid Deriv. Chem. Biol. Clin. Aspects, , 627-632.
Organisms: Lacticaseibacillus casei, Sus scrofa
Protein: hog [Sus scrofa]
Substrates and products: ATP + 5,10-methylene-5,6,7,8-tetrahydropteroyl-gamma-Glun + Glu -> ADP + phosphate + 5,10-methylene-5,6,7,8-tetrahydropteroyl-gamma-Glun+1 [Lacticaseibacillus casei]; ATP + 5,10-methylene-5,6,7,8-tetrahydropteroyl-gamma-Glun + Glu -> ADP + phosphate + 5,10-methylene-5,6,7,8-tetrahydropteroyl-gamma-Glun+1 (n:1) [Sus scrofa]; ATP + 5,6,7,8-tetrahydropteroyl-gamma-Glu + Glu -> ADP + phosphate + 5,6,7,8-tetrahydropteroyl-gamma-Glu2 (gaba i.e. gamma-aminobutanoyl) [Sus scrofa, Lacticaseibacillus casei]; ATP + 5,6,7,8-tetrahydropteroyl-Glun + Glu -> ADP + phosphate + 5,6,7,8-tetrahydropteroyl-gamma-Glun+1 (n: 3) [Sus scrofa, Lacticaseibacillus casei]; ATP + 5,6,7,8-tetrahydropteroyl-Glun + Glu -> ADP + phosphate + 5,6,7,8-tetrahydropteroyl-gamma-Glun+1 (n: 2) [Sus scrofa, Lacticaseibacillus casei]; ATP + 5,6,7,8-tetrahydropteroyl-Glun + Glu -> ADP + phosphate + 5,6,7,8-tetrahydropteroyl-gamma-Glun+1 (n: 1) [Sus scrofa, Lacticaseibacillus casei]; ATP + 5,6,7,8-tetrahydropteroyl-Gly-Glu + Glu -> ADP + phosphate + 5,6,7,8-tetrahydropteroyl-Gly-Glu2 [Sus scrofa, Lacticaseibacillus casei]; ATP + 5-formyl-5,6,7,8-tetrahydropteroyl-gamma-Glun + Glu -> ADP + phosphate + 5-formyl-5,6,7,8-tetrahydropteroyl-gamma-Glu2 [Sus scrofa, Lacticaseibacillus casei]; ATP + 5-methyl-5,6,7,8-tetrahydropteroyl-gamma-Glun + Glu -> ADP + phosphate + 5-methyl-5,6,7,8-tetrahydropteroyl-gamma-Glun+1 [Lacticaseibacillus casei]; ATP + 5-methyl-5,6,7,8-tetrahydropteroyl-gamma-Glun + Glu -> ADP + phosphate + 5-methyl-5,6,7,8-tetrahydropteroyl-gamma-Glun+1 (n: 1) [Sus scrofa]; ATP + 7,8-dihydropteroyl-Glun + Glu -> ADP + phosphate + 7,8-dihydropteroyl-Glun+1 (n: 1) [Sus scrofa, Lacticaseibacillus casei]; ATP + aminopterin + Glu -> ADP + phosphate + aminopteryl-Glu [Sus scrofa, Lacticaseibacillus casei]; ATP + pteroyl-Glu + Glu -> ADP + phosphate + pteroylmonoglutamyl-Glu (n: 2) [Sus scrofa, Lacticaseibacillus casei]; ATP + pteroyl-Glu + Glu -> ADP + phosphate + pteroylmonoglutamyl-Glu (n: 1, i.e. pteroylmonoglutamate, folic acid) [Sus scrofa, Lacticaseibacillus casei]
Metals and ions: K+ (absolutely dependent on monovalent cation, K+ is most effective) [Sus scrofa, Lacticaseibacillus casei]
Specific activity: 0.23 µmol/min/mg [Lacticaseibacillus casei]; 5.2 µmol/min/mg [Sus scrofa]
pH optimum: 9.75-10 [Sus scrofa, Lacticaseibacillus casei]

Bognar, A.L.; Shane, B. Purification and properties of Lactobacillus casei folylpoly-gamma-glutamate synthetase (1983), J. Biol. Chem., 258, 12574-12581.
Organisms: Lacticaseibacillus casei
Reaction and mechanism: ATP + tetrahydropteroyl-[gamma-Glu]n + L-glutamate = ADP + phosphate + tetrahydropteroyl-[gamma-Glu]n+1 (ordered ter ter mechanism with MgATP binding first to the enzyme, folate second, and glutamate last)
Substrates and products: ATP + (6R)-5,10-methylene-5,6,7,8-tetrahydropteroyl-Glu + L-glutamate -> ADP + phosphate + (6R)-5,10-methylene-5,6,7,8-tetrahydropteroyl-Glu2 (ATP in form of MgATP2-); ATP + 5,10-methylene-5,6,7,8-tetrahydrofolic acid + L-glutamate -> ADP + phosphate + 5,10-methylene-5,6,7,8-tetrahydrofolyl-Glu; ATP + 5,10-methylene-5,6,7,8-tetrahydropteroyl-gamma-Glun + Glu -> ADP + phosphate + 5,10-methylene-5,6,7,8-tetrahydropteroyl-gamma-Glun+1 (n: 3); ATP + 5,10-methylene-5,6,7,8-tetrahydropteroyl-gamma-Glun + Glu -> ADP + phosphate + 5,10-methylene-5,6,7,8-tetrahydropteroyl-gamma-Glun+1 (n: 2); dATP + 5,10-methylene-5,6,7,8-tetrahydropteroyl-Glu + Glu -> dADP + phosphate + 5,10-methylene-5,6,7,8-tetrahydropteroyl-gamma-Glu2; GTP + 5,10-methylene-5,6,7,8-tetrahydropteroyl-gamma-Glu + Glu -> GDP + phosphate + 5,10-methylene-5,6,7,8-tetrahydropteroyl-gamma-Glu2; ITP + 5,10-methylene-5,6,7,8-tetrahydropteroyl-Glu + Glu -> IDP + phosphate + 5,10-methylene-5,6,7,8-tetrahydropteroyl-gamma-Glu2; UTP + 5,10-methylene-5,6,7,8-tetrahydropteroyl-Glu + Glu -> UDP + phosphate + 5,10-methylene-5,6,7,8-tetrahydropteroyl-gamma-Glu2
Metals and ions: K+ (absolutely dependent on monovalent cation, K+ is most effective); K+ (maximal activity at 200 mM); Mg2+ (MgATP2- is an effective substrate); Mn2+ (MnATP2- is an effective substrate)
Inhibitors (-): ADP (noncompetitive with respect to MgATP2-); beta,gamma-methylene-ATP; phosphate (competitive with respect to MgATP2-)
KM: 0.0023 mM for 5,10-methylene-5,6,7,8-tetrahydropteroyl-Glu2; 0.423 mM for L-Glu; 5.6 mM for ATP
Specific activity: 0.23 µmol/min/mg
Subunits: monomer (1 * 43000, SDS-PAGE)
Molecular weight: 43000 Da (1 * 43000, SDS-PAGE)
pH optimum: 10

Moran, R.G. Characterization of the function of mammalian folylpolyglutamate synthetase (FPGS) (1983), Adv. Exp. Med. Biol., 163, 327-339.
Organisms: Mus musculus
Substrates and products: ATP + 7,8-dihydropteroyl-Glun + Glu n: 1; products: ADP + phosphate + 7,8-dihydropteroyl-Glun+1; ATP + methotrexate + Glu -> ADP + phosphate + methotrexyl-Glu; ATP + pteroyl-Glu + Glu n: 1, i.e. pteroylmonoglutamate, folic acid; products: ADP + phosphate + pteroylmonoglutamyl-Glu
Source tissue: B-16 cell; L-1210 cell; liver; P-388 cell
Purification: liver, partial

Shane, B. Corynebacterium species folylpoly-gamma-glutamate synthetase (1982), Pept. Antibiot. Biosynth. Funct. (Kleinkauf H. et al. eds. ), , 353-368.
Organisms: Corynebacterium sp.
Reaction and mechanism: ATP + tetrahydropteroyl-[gamma-Glu]n + L-glutamate = ADP + phosphate + tetrahydropteroyl-[gamma-Glu]n+1 (ordered ter ter mechanism with MgATP binding first to the enzyme, folate second, and glutamate last)
Substrates and products: ATP + 10-formyl-5,6,7,8-tetrahydropteroyl-Glu + Glu -> ADP + phosphate + 10-formyl-5,6,7,8-tetrahydropteroyl-Glu2; ATP + 5,10-methylene-5,6,7,8-tetrahydropteroyl-gamma-Glun + Glu -> ADP + phosphate + 5,10-methylene-5,6,7,8-tetrahydropteroyl-gamma-Glun+1 (n:1); ATP + 5,6,7,8-tetrahydrofolyl-beta-L-Ala-L-Glu + L-glutamate -> ADP + phosphate + 5,6,7,8-tetrahydrofolyl-beta-L-Ala-L-Glu2; ATP + 5,6,7,8-tetrahydropteroate + Glu -> ADP + phosphate + 5,6,7,8-terahydropteroyl-Glu; ATP + 5-methyl-5,6,7,8-tetrahydropteroyl-gamma-Glun + Glu -> ADP + phosphate + 5-methyl-5,6,7,8-tetrahydropteroyl-gamma-Glun+1 (n: 1); ATP + 7,8-dihydropteroate + Glu -> ADP + phosphate + 7,8-dihydropteroyl-Glu; ATP + aminopterin + Glu -> ADP + phosphate + aminopteryl-Glu; ATP + methotrexate + Glu -> ADP + phosphate + methotrexyl-Glu (weak); dATP and UTP can act as substrate
Metals and ions: K+ (required form maximal activity); K+ (maximal activity at 200 mM); Mg2+ (required)
Inhibitors (-): ADP; ATP4-; beta,gamma-methylene-ATP; Borate; L-Glu-gamma-methylester; phosphate (competitive with respect to MgATP2-)
KM: 0.018 mM for MgATP2- (ATP); 0.16 mM for 5,6,7,8-tetrahydrofolyl-beta-L-Ala-L-Glu (L-Glu)
Specific activity: 0.57 µmol/min/mg
Subunits: some anomalous behaviour in Sephadex G-150 suggests that the native or active form of the enzyme may be a multimer; monomer (1 * 53000, SDS-PAGE)
Molecular weight: 51000 Da (gel filtration); 53000 Da (1 * 53000, SDS-PAGE)
pH optimum: 9.5-10
Stability: MgATP2-, ATP or sulfhydryl compounds increase the lability of the enzyme

Cichowicz, D.J.; Foo, S.K.; Shane, B. Folylpoly-gamma-glutamate synthesis by bacteria and mammalian cells (1981), Mol. Cell. Biochem., 39, 209-228.
Organisms: Corynebacterium sp., Cricetulus griseus, Enterococcus faecalis, Escherichia coli, Lacticaseibacillus casei, Neurospora crassa, Rattus norvegicus, Sus scrofa
Reaction and mechanism: ATP + tetrahydropteroyl-[gamma-Glu]n + L-glutamate = ADP + phosphate + tetrahydropteroyl-[gamma-Glu]n+1 (formation of a pteroyl-gamma-glutamyl phosphate intermediate) [Corynebacterium sp.]; ATP + tetrahydropteroyl-[gamma-Glu]n + L-glutamate = ADP + phosphate + tetrahydropteroyl-[gamma-Glu]n+1 (ordered ter ter mechanism with MgATP binding first to the enzyme, folate second, and glutamate last) [Corynebacterium sp., Lacticaseibacillus casei]
Substrates and products: ATP + 10-formyl-5,6,7,8-tetrahydropteroyl-Glu + Glu -> ADP + phosphate + 10-formyl-5,6,7,8-tetrahydropteroyl-Glu2 [Escherichia coli, Rattus norvegicus, Sus scrofa, Corynebacterium sp.]; ATP + 5,10-methylene-5,6,7,8-tetrahydropteroyl-gamma-Glun + Glu -> ADP + phosphate + 5,10-methylene-5,6,7,8-tetrahydropteroyl-gamma-Glun+1 [Rattus norvegicus, Lacticaseibacillus casei]; ATP + 5,10-methylene-5,6,7,8-tetrahydropteroyl-gamma-Glun + Glu -> ADP + phosphate + 5,10-methylene-5,6,7,8-tetrahydropteroyl-gamma-Glun+1 (n:1) [Sus scrofa, Neurospora crassa, Corynebacterium sp.]; ATP + 5,6,7,8-tetrahydropteroate + Glu -> ADP + phosphate + 5,6,7,8-terahydropteroyl-Glu [Corynebacterium sp.]; ATP + 5,6,7,8-tetrahydropteroyl-Glun + Glu -> ADP + phosphate + 5,6,7,8-tetrahydropteroyl-gamma-Glun+1 (n: 1) [Sus scrofa, Neurospora crassa, Corynebacterium sp., Lacticaseibacillus casei]; ATP + 5-formyl-5,6,7,8-tetrahydropteroyl-gamma-Glun + Glu -> ADP + phosphate + 5-formyl-5,6,7,8-tetrahydropteroyl-gamma-Glu2 [Rattus norvegicus, Sus scrofa, Neurospora crassa, Lacticaseibacillus casei]; ATP + 5-methyl-5,6,7,8-tetrahydropteroyl-gamma-Glun + Glu -> ADP + phosphate + 5-methyl-5,6,7,8-tetrahydropteroyl-gamma-Glun+1 [Rattus norvegicus, Lacticaseibacillus casei]; ATP + 5-methyl-5,6,7,8-tetrahydropteroyl-gamma-Glun + Glu -> ADP + phosphate + 5-methyl-5,6,7,8-tetrahydropteroyl-gamma-Glun+1 (n: 1) [Sus scrofa, Neurospora crassa, Corynebacterium sp.]; ATP + 7,8-dihydropteroate + Glu -> ADP + phosphate + 7,8-dihydropteroyl-Glu [Sus scrofa, Corynebacterium sp.]; ATP + aminopterin + Glu -> ADP + phosphate + aminopteryl-Glu [Rattus norvegicus, Sus scrofa, Corynebacterium sp., Lacticaseibacillus casei]; dATP and UTP can act as substrate [Corynebacterium sp.]
Metals and ions: K+ (required form maximal activity) [Escherichia coli, Sus scrofa, Corynebacterium sp., Lacticaseibacillus casei]; K+ (maximal activity at 200 mM) [Escherichia coli, Sus scrofa, Corynebacterium sp., Lacticaseibacillus casei]; Mg2+ (required) [Escherichia coli, Sus scrofa, Corynebacterium sp., Lacticaseibacillus casei]; Mg2+ (optimal Mg2+ concentration is dependent on ATP concentration) [Corynebacterium sp.]
Inhibitors (-): Borate [Corynebacterium sp.]; phosphate [Corynebacterium sp., Lacticaseibacillus casei, Sus scrofa]
Specific activity: 0.57 µmol/min/mg [Corynebacterium sp.]
Source tissue: liver [Rattus norvegicus, Sus scrofa]; ovary [Cricetulus griseus]
Subunits: monomer [Escherichia coli, Sus scrofa, Lacticaseibacillus casei]; monomer (1 * 53000, SDS-PAGE) [Corynebacterium sp.]
Molecular weight: 51000 Da (gel filtration) [Corynebacterium sp.]; 53000 Da (1 * 53000, SDS-PAGE) [Corynebacterium sp.]
pH optimum: 9.5-10 [Corynebacterium sp.]
Storage: -20°C or -196°C, 50 mM potassium phosphate buffer, pH 7, 50 mM KCl, 30% DMSO [Corynebacterium sp.]

McGuire, J.J.; Bertino, J.R. Enzymatic synthesis and function of folylpolyglutamates (1981), Mol. Cell. Biochem., 38, 19-48.
Organisms: Bacteria, Corynebacterium sp., eukaryota, Neurospora crassa
Reaction and mechanism: ATP + tetrahydropteroyl-[gamma-Glu]n + L-glutamate = ADP + phosphate + tetrahydropteroyl-[gamma-Glu]n+1 (the products are released in the order: ADP, 5,6,7,8-tetrahydropteroyl-Glu2, phosphate) [Corynebacterium sp.]; ATP + tetrahydropteroyl-[gamma-Glu]n + L-glutamate = ADP + phosphate + tetrahydropteroyl-[gamma-Glu]n+1 (sequential mechanism) [Corynebacterium sp.]
Natural substrates and products: enzyme in biosynthesis of folylpolyglutamates , the most universal functions of folylpolyglutamates: 1. Actual cofactors in vivo for folate dependent enzymes, 2. Inhibitor of folate dependent enzymes for which they are not substrates, 3. Increases retention of folates after they are transported into cells as monoglutamates [Bacteria, eukaryota]

Shane, B. Pteroylpoly(gamma-glutamate) synthesis by Corynebacterium species. Purification and properties of folylpoly(gamma-glutamate) synthetase (1980), J. Biol. Chem., 255, 5655-5662.
Organisms: Corynebacterium sp.
Substrates and products: ATP + 10-formyl-5,6,7,8-tetrahydropteroyl-Glu + Glu -> ADP + phosphate + 10-formyl-5,6,7,8-tetrahydropteroyl-Glu2; ATP + 5,10-methylene-5,6,7,8-tetrahydropteroyl-gamma-Glun + Glu -> ADP + phosphate + 5,10-methylene-5,6,7,8-tetrahydropteroyl-gamma-Glun+1 (n: 2); ATP + 5,10-methylene-5,6,7,8-tetrahydropteroyl-gamma-Glun + Glu -> ADP + phosphate + 5,10-methylene-5,6,7,8-tetrahydropteroyl-gamma-Glun+1 (n:1); ATP + 5,6,7,8-tetrahydropteroate + Glu -> ADP + phosphate + 5,6,7,8-terahydropteroyl-Glu; ATP + 5-methyl-5,6,7,8-tetrahydropteroyl-gamma-Glun + Glu -> ADP + phosphate + 5-methyl-5,6,7,8-tetrahydropteroyl-gamma-Glun+1; ATP + aminopterin + Glu -> ADP + phosphate + aminopteryl-Glu; CTP + 5,6,7,8-tetrahydropteroyl-Glu + Glu -> CDP + phosphate + 5,6,7,8-tetrahydropteroyl-Glu2; dATP + 5,6,7,8-tetrahydropteroyl-Glu + Glu -> dADP + phosphate + 5,6,7,8-tetrahydropteroyl-Glu2; pteroate and pteroylmonoglutamate substrates are utilized much more effectively than the polyglutamate derivatives. The most effective substrates are: 5,6,7,8-tetrahydropteroate, tetrahydrofolate, 5,10-methylene-tetrahydrofolate. The most effective diglutamate substrate is : 5,10-methylene-5,6,7,8-tetrahydropteroyldiglutamate; UTP + 5,6,7,8-tetrahydropteroyl-Glu + Glu -> UDP + phosphate + 5,6,7,8-tetrahydropteroyl-Glu2
Metals and ions: K+ (absolutely dependent on monovalent cation, K+ is most effective); K+ (maximal activity at 200 mM); NH4+ (stimulates to a lesser extent than K+)
Inhibitors (-): 5,6,7,8-Tetrahydropteroate (5,6,7,8-tetrahydropteroyl-Glu2 formation); 7,8-dihydropteroate (5,6,7,8-tetrahydropteroyl-Glu2 formation); 7,8-dihydropteroyl-Glu (5,6,7,8-tetrahydropteroyl-Glu2 formation); ADP; aminopterin (5,6,7,8-tetrahydropteroyl-Glu2 formation); AMP; beta,gamma-methylene-ATP; phosphate
KM: 0.015 mM for ATP
Specific activity: 0.57 µmol/min/mg
Subunits: monomer (1 * 53000, SDS-PAGE)
Molecular weight: 51000 Da (gel filtration); 53000 Da (1 * 53000, SDS-PAGE)
Storage: -20°C or -196°C, 50 mM potassium phosphate buffer, pH 7, 50 mM KCl, 30% DMSO

Shane, B. Pteroylpoly(gamma-glutamate) synthesis by Corynebacterium species. Studies on the mechanism of folylpoly(gamma-glutamate) synthetase (1980), J. Biol. Chem., 255, 5663-5667.
Organisms: Corynebacterium sp.
Reaction and mechanism: ATP + tetrahydropteroyl-[gamma-Glu]n + L-glutamate = ADP + phosphate + tetrahydropteroyl-[gamma-Glu]n+1 (ordered ter ter mechanism with MgATP binding first to the enzyme, folate second, and glutamate last)
Substrates and products: ATP + 5,6,7,8-tetrahydropteroyl-beta-Ala-Glu + L-glutamate -> ADP + phosphate + 5,6,7,8-tetrahydropteroyl-beta-Ala-Glu2; ATP + 5,6,7,8-tetrahydropteroyl-beta-Ala-Glu + L-glutamate -> ADP + phosphate + 5,6,7,8-tetrahydropteroyl-beta-Ala-Glu2 (ATP in form of MgATP2-)
Inhibitors (-): ADP; beta,gamma-methylene-ATP; phosphate
KM: 0.0021 mM for 5,6,7,8-tetrahydropteroyl-Glu; 0.018 mM for ATP; 0.16 mM for 5,6,7,8-tetrahydropteroyl-beta-Ala-Glu (L-Glu)

Bolanowska, W.E.; Russell, C.A.; McGuire, J.J. Activation of mammalian folylpolyglutamate synthetase by sodium bicarbonate (1990), Arch. Biochem. Biophys., 281, 198-203.
Organisms: Homo sapiens, Rattus norvegicus
Source tissue: CEM cell [Homo sapiens]; K-562 cell [Homo sapiens]

Moran, R.G.; Colman, P.D. Mammalian folyl polyglutamate synthetase: Partial purification and properties of the mouse liver enzyme (1984), Biochemistry, 23, 4580-4589.
Organisms: Mus musculus
Substrates and products: ADP + phosphate + 7,8-dihydropteroyl-Glu -> ATP + 7,8-dihydropteroate + L-glutamate; ATP + (6S)-5,6,7,8-tetrahydropteroylglutamate + L-glutamate -> ADP + phosphate + (6S)-5,6,7,8-tetrahydropteroyl-Glu2; ATP + 10-formyl-5,6,7,8-tetrahydropteroyl-Glu + Glu -> ADP + phosphate + 10-formyl-5,6,7,8-tetrahydropteroyl-Glu2; ATP + 5,10-methylene-5,6,7,8-tetrahydropteroyl-gamma-Glun + Glu -> ADP + phosphate + 5,10-methylene-5,6,7,8-tetrahydropteroyl-gamma-Glun+1 (n:1); ATP + 5,10-methylene-5,6,7,8-tetrahydropteroyl-Glu + L-glutamate -> ADP + phosphate + 5,10-methylene-5,6,7,8-tetrahydropteroyl-gamma-Glu2; ATP + 5,6,7,8-tetrahydropteroyl-Glun + Glu -> ADP + phosphate + 5,6,7,8-tetrahydropteroyl-gamma-Glun+1 (n: 1); ATP + 5-formyl-5,6,7,8-tetrahydropteroyl-gamma-Glun + Glu -> ADP + phosphate + 5-formyl-5,6,7,8-tetrahydropteroyl-gamma-Glu2; ATP + 7,8-dihydropteroyl-Glun + Glu -> ADP + phosphate + 7,8-dihydropteroyl-Glun+1 (n: 1); ATP + pteroyl-Glu + Glu -> ADP + phosphate + pteroylmonoglutamyl-Glu; most effective substrates are: 7,8-dihydrofolate, 5,6,7,8-tetrahydrofolate, 5,10-methylenetetrahydrofolate, 10-formyltetrahydrofolate, 5-formyltetrahydrofolate
Metals and ions: Mg2+
Inhibitors (-): (NH4)2SO4; ADP; AMP; diphosphate; phosphate
KM: 0.0039 mM for 10-formyl-5,6,7,8-tetrahydropteroyl-Glu; 0.0048 mM for 5,10-methylene-5,6,7,8-tetrahydropteroyl-Glu; 0.007 mM for 5,6,7,8-tetrahydropteroyl-Glu; 0.0081 mM for 5-formyl-5,6,7,8-tetrahydropteroyl-Glu; 0.0086 mM for 7,8-dihydropteroyl-Glu; 0.137 mM for pteroyl-Glu
Source tissue: liver
Molecular weight: 65000 Da (gel filtration)
pH optimum: 8.2-9.5
Stability: stabilized by glycerol or by ATP
Purification: liver, partial

McDonald, D.; Atkinson, I.J.; Cossins, E.A.; Shane, B. Isolation of dihydrofolate and folylpolyglutamate synthetase activities from Neurospora (1995), Phytochemistry, 38, 327-333.
Organisms: Neurospora crassa
Localisation: cytosol; mitochondrion (20% of the mycelial FPGS is mitochondrial)
Source tissue: mycelium
Subunits: x * 66000, SDS-PAGE
Molecular weight: 66000 Da (x * 66000, SDS-PAGE); 68000 Da (gel filtration)
Stability: PMSF, benzamidine, and 20% v/v glycerol stabilize
Purification: partial

Pyne, C.; Bognar, A.L. Replacement of the folC gene, encoding folylpolyglutamate synthetase-dihydrofolate synthetase in Escherichia coli, with genes mutagenized in vitro (1992), J. Bacteriol., 174, 1750-1759.
Organisms: Escherichia coli

Kimlova, L.J.; Pyne, C.; Keshavjee, K.; Huy, J.; Beebakhee, G.; Bognar, A.L. Mutagenesis of the folC gene encoding folylpolyglutamate synthetase-dihydrofolate synthetase in Escherichia coli (1991), Arch. Biochem. Biophys., 284, 9-16.
Organisms: Escherichia coli
Substrates and products: enzyme also posseses dihydrofolate synthetase activity
Variants: the enzyme cloned in a pUc19 vector is mutagenized by progressive deletion from both the 5'-end and the 3Γ―end and by TAB linker insertion. The specific activities of the extracts of the mutant enzyme are 4-16% that of the wild type enzyme. Non of the carboxy terminal or linker insertion mutants has a specific activity greater than 0.5% that of the wild type enzyme

Garrow, T.A.; Admon, A.; Shane, B. Expression cloning of a human cDNA encoding folylpoly(gamma-glutamate)synthetase and determination of its primary structure (1992), Proc. Natl. Acad. Sci. USA, 89, 9151-9155.
Organisms: Homo sapiens
Specific activity: 0.85 µmol/min/mg
Subunits: x * 60128, SDS-PAGE
Molecular weight: 60128 Da (x * 60128, SDS-PAGE)
Cloning: expression in Escherichia coli

McGuire, J.J.; Bolanowska, W.E.; Piper, J.R. Structural specificity of inhibition of human folylpolyglutamate synthetase by ornithine-containing folate analogs (1988), Biochem. Pharmacol., 37, 3931-3939.
Organisms: Homo sapiens
Inhibitors (-): 2,4-Diamino-pteroyl-Orn; 2-Amino-4-oxo-5,8-dideazapteroyl-Orn; Ornithine-containing folate analogs (e.g. 2,4-diamino-pteroylornithine, 2-amino-4-oxo-5,8-dideazapteroyl-Orn)

Cody, V.; Luft, J.R.; Pangborn, W.; Toy, J.; Bognar, A.L. Purification and crystallization of Lactobacillus casei folylpolyglutamate synthetase expressed in Escherichia coli (1992), J. Mol. Biol., 224, 1179-1180.
Organisms: Lacticaseibacillus casei
Cloning: expression in Escherichia coli

Pristupa, Z.B.; McAuley, C.M.; Scrimgeour, K.G. Folylpolyglutamate synthetase from beef liver: purification and some properties (1991), Biochem. Cell Biol., 69, 556-560.
Organisms: Bos taurus
Localisation: cytosol
Source tissue: liver
Subunits: x * 73000, SDS-PAGE
Molecular weight: 73000 Da (x * 73000, SDS-PAGE)

Atkinson, I.; Garrow, T.; Brenner, A.; Shane, B. Human cytosolic folylpoly-gamma-glutamate synthase (1997), Methods Enzymol., 281, 134-140.
Organisms: Homo sapiens
Substrates and products: ADP + phosphate + 7,8-dihydropteroyl-Glu -> ATP + 7,8-dihydropteroate + L-glutamate; ATP + (6S)-5,6,7,8-tetrahydropteroylglutamate + L-glutamate -> ADP + phosphate + (6S)-5,6,7,8-tetrahydropteroyl-Glu2; ATP + 10-formyl-5,6,7,8-tetrahydropteroyl-Glu + L-glutamate -> ADP + phosphate + 10-formyl-5,6,7,8-tetrahydropteroyl-Glu2; ATP + 5,6,7,8-tetrahydropteroyl-Glu3 + L-glutamate -> ADP + phosphate + 5,6,7,8-tetrahydropteroyl-Glu4; ATP + 5,6,7,8-tetrahydropteroyl-Glu5 + L-glutamate -> ADP + phosphate + 5,6,7,8-tetrahydropteroyl-Glu6; ATP + 5,6,7,8-tetrahydropteroyl-Glun + Glu -> ADP + phosphate + 5,6,7,8-tetrahydropteroyl-gamma-Glun+1; ATP + 5-formyl-5,6,7,8-tetrahydropteroyl-gamma-Glun + Glu -> ADP + phosphate + 5-formyl-5,6,7,8-tetrahydropteroyl-gamma-Glu2; ATP + 5-formyl-5,6,7,8-tetrahydropteroyl-Glu + L-glutamate -> ADP + phosphate + 5-formyl-5,6,7,8-tetrahydropteroyl-Glu2; ATP + 7,8-dihydropteroyl-(4-aminobutanoyl)-Glu + L-glutamate -> ADP + phosphate + 7,8-dihydropteroyl-(4-aminobutanoyl)-Glu2; ATP + 7,8-dihydropteroyl-Glu + L-glutamate -> ADP + phosphate + 7,8-dihydropteroyl-Glu2; ATP + methotrexate + L-glutamate -> ADP + phosphate + methotrexyl-Glu; ATP + pteroyl-Glu + Glu -> ADP + phosphate + pteroylmonoglutamyl-Glu; ATP + pteroyl-Glu3 + L-glutamate -> ADP + phosphate + pteroyl-Glu4; ATP + pteroyl-Glu4 + L-glutamate -> ADP + phosphate + pteroyl-Glu5; ATP + pteroyl-Glu5 + L-glutamate -> ADP + phosphate + pteroyl-Glu6
Metals and ions: K+ (maximal activity at 20 mM); K+ (required form maximal activity)
Activators (+): Reducing agents (absolutely dependent on)
KM: 0.00081 mM for 7,8-dihydropteroyl-Glu; 0.0014 mM for 5,6,7,8-tetrahydropteroyl-Glu3; 0.0016 mM for 5,6,7,8-tetrahydropteroyl-Glu4; 0.0027 mM for 5,6,7,8-tetrahydropteroyl-Glu5 (10-formyl-5,6,7,8-tetrahydropteroyl-Glu2); 0.0033 mM for 5,6,7,8-tetrahydropteroyl-Glu2; 0.0037 mM for 10-formyl-5,6,7,8-tetrahydropteroyl-Glu; 0.0044 mM for 5,6,7,8-tetrahydropteroyl-Glu (aminopterin); 0.012 mM for 7,8-dihydropteroyl-(4-aminobutanoyl)-Glu (pteroyl-Glu4); 0.013 mM for 5-formyl-5,6,7,8-tetrahydropteroyl-Glu2; 0.016 mM for pteroyl-Glu2; 0.02 mM for methotrexate-Glu3 (pteroyl-Glu3); 0.048 mM for 7,8-dihydropteroyl-Glu2; 0.059 mM for pteroyl-Glu; 0.064 mM for pteroyl-Glu5; 0.105 mM for 5-formyl-5,6,7,8-tetrahydropteroyl-Glu; 0.2 mM for L-Glu (MgATP2-)
kcat: 0.01 s-1 for pteroyl-Glu5; 0.34 s-1 for pteroyl-Glu4; 0.55 s-1 for pteroyl-Glu3; 0.65 s-1 for pteroyl-Glu; 0.81 s-1 for 5,6,7,8-tetrahydropteroyl-Glu2; 0.82 s-1 for pteroyl-Glu2; 0.84 s-1 for 7,8-dihydropteroyl-Glu; 0.95 s-1 for 7,8-dihydropteroyl-Glu2; 0.99 s-1 for 5,6,7,8-tetrahydropteroyl-Glu; 1.17 s-1 for aminopterin
Specific activity: 0.31 µmol/min/mg
Localisation: cytosol
Subunits: monomer (1 * 61000, SDS-PAGE)
Molecular weight: 61000 Da (gel filtration)
pH optimum: 9.6
Storage: 0-4°C, stable for several days, or at -20°C for longer periods
Cloning: expression in Escherichia coli

Imeson, H.C.; Cossins, E.A. Folylpolyglutamate synthase from higher plants (1997), Methods Enzymol., 281, 141-145.
Organisms: Homo sapiens, Pisum sativum
Substrates and products: ATP + 5,10-methylene-5,6,7,8-tetrahydropteroyl-gamma-Glun + Glu -> ADP + phosphate + 5,10-methylene-5,6,7,8-tetrahydropteroyl-gamma-Glun+1 (n:1) [Pisum sativum]; ATP + 5,6,7,8-tetrahydropteroyl-Glu + L-glutamate -> ADP + phosphate + 5,6,7,8-tetrahydropteroyl-Glu2 [Pisum sativum]; ATP + 5,6,7,8-tetrahydropteroyl-Glun + Glu -> ADP + phosphate + 5,6,7,8-tetrahydropteroyl-gamma-Glun+1 [Homo sapiens, Pisum sativum]
Metals and ions: NaHCO3 (optimal activation at 10 mM) [Homo sapiens, Pisum sativum]
KM: 0.0035 mM for 5,6,7,8-tetrahydropteroyl-Glu [Pisum sativum]; 0.61 mM for L-Glu [Pisum sativum]; 2.3 mM for ATP [Pisum sativum]
Localisation: cytosol [Homo sapiens]; cytosol (cotyledon) [Pisum sativum]; mitochondrion (leaf) [Pisum sativum]
Source tissue: cotyledon [Pisum sativum]; leaf [Pisum sativum]; seed [Pisum sativum]
pH optimum: 8.5 [Pisum sativum]
pH range: 7-10 (7.4: about 50% of maximal activity) [Pisum sativum]
Stability: 50% glycerol stabilizes for several days at 4°C [Pisum sativum]
Storage: purified enzyme loses activity within 1-2 days at 4, without stabilizer [Pisum sativum]

Garrow, T.A.; Shane, B. Purification and general properties of human folylpolyglutamate synthetase (1993), Chem. Biol. Pteridines Folates (J. E. Ayling et al eds. ) Plenum Press New York, , 659-662.
Organisms: Homo sapiens
Substrates and products: ATP + 10-formyl-5,6,7,8-tetrahydropteroyl-Glu + L-glutamate -> ADP + phosphate + 10-formyl-5,6,7,8-tetrahydropteroyl-gamma-Glu2; ATP + 5,6,7,8-tetrahydropteroyl-Glun + Glu -> ADP + phosphate + 5,6,7,8-tetrahydropteroyl-gamma-Glun+1 (n: 1); ATP + 5-formyl-5,6,7,8-tetrahydropteroyl-gamma-Glun + Glu -> ADP + phosphate + 5-formyl-5,6,7,8-tetrahydropteroyl-gamma-Glu2; ATP + 5-formyl-5,6,7,8-tetrahydropteroyl-Glu + L-glutamate -> ADP + phosphate + 5-formyl-5,6,7,8-tetrahydropteroyl-gamma-Glu2; ATP + 5-methyl-5,6,7,8-tetrahydropteroyl-gamma-Glun + Glu -> ADP + phosphate + 5-methyl-5,6,7,8-tetrahydropteroyl-gamma-Glun+1 (n: 1); ATP + 7,8-dihydropteroyl-Glu + L-glutamate -> ADP + phosphate + 7,8-dihydropteroyl-gamma-Glu2; ATP + 7,8-dihydropteroyl-Glun + Glu -> ADP + phosphate + 7,8-dihydropteroyl-Glun+1 (n: 1); ATP + aminopterin + Glu -> ADP + phosphate + aminopteryl-Glu; ATP + methotrexate + Glu -> ADP + phosphate + methotrexyl-Glu; ATP + pteroyl-Glu + Glu -> ADP + phosphate + pteroylmonoglutamyl-Glu (n: 1, i.e. pteroylmonoglutamate, folic acid)
Metals and ions: K+ (absolutely dependent on monovalent cation, K+ is most effective); Mn2+ (stimulates)
Activators (+): Reducing agents (absolutely dependent on); Reducing agents (beta-mercaptoethanol or DTT)
KM: 0.0009 mM for 7,8-dihydropteroyl-Glu; 0.002 mM for 5,6,7,8-tetrahydropteroyl-Glu4 (5,6,7,8-tetrahydropteroyl-Glu); 0.0037 mM for 10-formyl-5,6,7,8-tetrahydropteroyl-Glu; 0.0044 mM for 5,6,7,8-tetrahydropteroyl-Glu (aminopterin); 0.048 mM for 7,8-dihydropteroyl-Glu2; 0.06 mM for pteroyl-Glu; 0.081 mM for methotrexate; 0.105 mM for 5-formyl-5,6,7,8-tetrahydropteroyl-Glu
Subunits: x * 60000, SDS-PAGE
Molecular weight: 60000 Da (x * 60000, SDS-PAGE)
Cloning: expression in Escherichia coli

Shane, B.; Garrow, T.; Brenner, A.; Chen, L.; Choi, Y.J.; Hsu, J.C.; Stover, P. Folylpoly-gamma-glutamate synthetase (1993), Chem. Biol. Pteridines Folates (J. E. Ayling et al eds. ) Plenum Press New York, , 629-634.
Organisms: Corynebacterium sp., Escherichia coli, eukaryota, Homo sapiens, Lacticaseibacillus casei, Saccharomyces cerevisiae, Sus scrofa
Natural substrates and products: enzyme catalyzes the addition of glutamate residues to folates and antifolates to form the physiological active coenzymatic forms of the vitamin and more potent anti-folate agents [Homo sapiens, Saccharomyces cerevisiae]; mitochondrial enzyme is required for mitochondrial one carbon metabolism and for normal one carbon flux in the cytosol [eukaryota]
Substrates and products: enzyme also posseses dihydrofolate synthetase activity [Escherichia coli, Corynebacterium sp.]; no dihydrofolate synthetase activity [Homo sapiens, Sus scrofa, Saccharomyces cerevisiae, Lacticaseibacillus casei]
Metals and ions: K+ (maximal activity at 20 mM) [Homo sapiens, Sus scrofa, Saccharomyces cerevisiae]; K+ (required form maximal activity) [Escherichia coli, Homo sapiens, Sus scrofa, Saccharomyces cerevisiae, Corynebacterium sp., Lacticaseibacillus casei]; K+ (maximal activity at 200 mM) [Escherichia coli, Sus scrofa, Corynebacterium sp., Lacticaseibacillus casei]; Mg2+ (required) [Escherichia coli, Homo sapiens, Sus scrofa, Saccharomyces cerevisiae, Corynebacterium sp., Lacticaseibacillus casei]
Localisation: cytosol [eukaryota, Homo sapiens]; mitochondrion [eukaryota]
Molecular weight: 62000 Da [Saccharomyces cerevisiae]
pH optimum: 9.4 [Escherichia coli, Homo sapiens, Sus scrofa]; 9.5 [Sus scrofa, Saccharomyces cerevisiae, Corynebacterium sp., Lacticaseibacillus casei]
Cloning: overexpression in Escherichia coli [Homo sapiens, Saccharomyces cerevisiae]

Fang, L.; King, J. Purification and characterization of folylpolyglutamate synthetase (FPGS) from cultured cells of Datura innoxia (1997), J. Plant Physiol., 151, 528-534.
Organisms: Datura inoxia
Natural substrates and products: enzyme of folate biosynthetic pathway
Substrates and products: ATP + 5,6,7,8-tetrahydropteroyl-Glu + L-glutamate -> ADP + phosphate + 5,6,7,8-tetrahydropteroyl-Glu2; ATP + 5,6,7,8-tetrahydropteroyl-Glun + Glu -> ADP + phosphate + 5,6,7,8-tetrahydropteroyl-gamma-Glun+1 (n: 1); ATP + 5-formyl-5,6,7,8-tetrahydropteroyl-gamma-Glun + Glu -> ADP + phosphate + 5-formyl-5,6,7,8-tetrahydropteroyl-gamma-Glu2; ATP + 5-methyl-5,6,7,8-tetrahydropteroyl-gamma-Glun + Glu -> ADP + phosphate + 5-methyl-5,6,7,8-tetrahydropteroyl-gamma-Glun+1 (n: 1); ATP + 7,8-dihydropteroyl-Glun + Glu -> ADP + phosphate + 7,8-dihydropteroyl-Glun+1 (n: 1); ATP + methotrexate + Glu -> ADP + phosphate + methotrexyl-Glu
Metals and ions: Mg2+ (required); Mg2+ (maximal activity at 20 mM)
KM: 6.8 mM for 5,6,7,8-tetrahydropteroyl-Glu; 35.7 mM for ATP; 150 mM for L-Glu
Subunits: monomer (1 * 68000, SDS-PAGE)
Molecular weight: 68000 Da (gel filtration)
pH optimum: 9.5
Storage: stable at 0-4°C or at -20°C